MNXR177794: RXN1F-475.c

Reaction: dTDP-beta-L-rhamnose + kaempferol 3-O-alpha-L-rhamnoside = dTDP + kaempferol 3,7-di-O-alpha-L-rhamnoside
Mass and charge balanced.
Compounds:
- dTDP-beta-L-rhamnose (MNXM1106112; chebi:57510), C16H24N2O15P2, charge -2, SMILES CC1=CN([C@H]2C[C@H](O)[C@@H](COP(=O)([O-])OP(=O)([O-])O[C@H]3O[C@@H](C)[C@H](O)[C@@H](O)[C@H]3O)O2)C(=O)NC1=O
- kaempferol 3-O-alpha-L-rhamnoside (MNXM735524; chebi:144433), C21H19O10, charge -1, SMILES C[C@@H]1O[C@@H](OC2=C(C3=CC=C(O)C=C3)OC3=C(C2=O)C(O)=CC([O-])=C3)[C@H](O)[C@H](O)[C@H]1O
- dTDP (MNXM152; chebi:58369), C10H13N2O11P2, charge -3, SMILES CC1=CN([C@H]2C[C@H](O)[C@@H](COP(=O)([O-])OP(=O)([O-])[O-])O2)C(=O)NC1=O
- kaempferol 3,7-di-O-alpha-L-rhamnoside (MNXM726356; chebi:68883), C27H30O14, charge 0, SMILES C[C@@H]1O[C@@H](OC2=CC(O)=C3C(=O)C(O[C@@H]4O[C@@H](C)[C@H](O)[C@@H](O)[C@H]4O)=C(C4=CC=C(O)C=C4)OC3=C2)[C@H](O)[C@H](O)[C@H]1O

The same reaction in each source database:
- ModelSEED rxn26527 (RXN1F-475.c): H+ + dTDP-rhamnose + kaempferol-3-O-rhamnopyranoside = dTDP + kaempferol-3-O-rhamnopyranoside-7-O-rhamnopyranoside
